Sfxn3 (MGI:MGI:2137679)
GO-CAM causal activity model. Organism: Mus musculus.

Other statements:
- Sfxn3 (located in mitochondrion) [PMID 18614015]